Regulog: QorR - Frankineae/Propionibacterineae/Pseudonocardiaceae
Species: Frankineae/Propionibacterineae/Pseudonocardiaceae
Database: RegPrecise 3
Biological process: Energy metabolism
Regulator family: HxlR
Regulator type: Transcription factor
Regulation mode: repressor
Genomes: Frankia sp. EAN1pec (2 genes); Frankia sp. CcI3 (2 genes); Saccharopolyspora erythraea NRRL 2338 (2 genes)
Most common sites: CCGCTATCCGGGAGGTAACCG, CGGTTACCTCCCGGATAGCGG, CGGTTACCGCGGGGATACCGG, CCGGTATCCCCGCGGTAACCG, ACGGTATCGATTGGTAACCAG, CTGGTTACCAATCGATACCGT

Regulated gene orthologs, most conserved first:
- qorB (Quinone oxidoreductase 2, NAD(P)H dependent (EC 1.6.5.2)): 3 of 3 genomes (Franean1_1882, Francci3_2018, SACE_0813)
- qorR (Redox-sensing transcriptional regulator QorR, HxlR family): 3 of 3 genomes (Franean1_1881, Francci3_2019, SACE_0812)
